MNXR206841: reaction in the MetaNetX namespace

Reaction: SCH 57871 Glucuronide (MNXM1560742) [side 1] = SCH 57871 Glucuronide (MNXM1560742) [side 2]
Mass and charge balanced. Transport between compartments.
Compounds:
- SCH 57871 Glucuronide (MNXM1560742; vmhM:sch_57871_glc), C30H26F2NO9, charge -1, SMILES O=C(CC[C@H]1C(=O)N(C2=CC=C(F)C=C2)[C@@H]1C1=CC=C(OC2O[C@H](C(=O)[O-])[C@@H](O)[C@H](O)[C@H]2O)C=C1)C1=CC=C(F)C=C1

The same reaction in each source database:
- VMH SCH_57871_GLCt: SCH 57871 Glucuronide [extracellular] => SCH 57871 Glucuronide [cytosol]
- VMH SCH_57871_GLCtex: SCH 57871 Glucuronide [extracellular] => SCH 57871 Glucuronide [periplasm]
